MNXR171634: reaction in the MetaNetX namespace

Reaction: NADH (MNXM10) + H(+) (MNXM1) + 2-dehydropantoate (MNXM959) = (R)-pantoate (MNXM593) + NAD(+) (MNXM8)
Mass and charge balanced.
Compounds:
- NADH (MNXM10; chebi:57945), C21H27N7O14P2, charge -2, SMILES NC(=O)C1=CN([C@@H]2O[C@H](COP(=O)([O-])OP(=O)([O-])OC[C@H]3O[C@@H](N4C=NC5=C4N=CN=C5N)[C@H](O)[C@@H]3O)[C@@H](O)[C@H]2O)C=CC1
- H(+) (MNXM1; mnx:PROTON), H, charge 1, SMILES [H+]
- 2-dehydropantoate (MNXM959; chebi:11561), C6H9O4, charge -1, SMILES CC(C)(CO)C(=O)C(=O)[O-]
- (R)-pantoate (MNXM593; chebi:15980), C6H11O4, charge -1, SMILES CC(C)(CO)[C@@H](O)C(=O)[O-]
- NAD(+) (MNXM8; chebi:57540), C21H26N7O14P2, charge -1, SMILES NC(=O)C1=CC=C[N+]([C@@H]2O[C@H](COP(=O)([O-])OP(=O)([O-])OC[C@H]3O[C@@H](N4C=NC5=C4N=CN=C5N)[C@H](O)[C@@H]3O)[C@@H](O)[C@H]2O)=C1

The same reaction in each source database:
- Rhea 61292: (R)-pantoate + NAD(+) = 2-dehydropantoate + NADH + H(+)
